Organism: Pseudomonas aeruginosa PAO1
Location: Cytoplasmic Membrane
General function: organic phosphonate transport
Specific function: ATPase activity, organic phosphonate transmembrane-transporting ATPase activity, ATP binding

## Gene Ontology
Component: membrane
Function: ATPase activity; organic phosphonate transmembrane-transporting ATPase activity; ATP binding
Process: organic phosphonate transport

Protein: probable ATP-binding component of ABC transporter (PA3314)